coenzyme gamma-F420-2:alpha-L-glutamate ligase
EC 6.3.2.32
Class: Ligases > Forming carbon-nitrogen bonds > Acid-D-amino-acid ligases (peptide synthases)
Systematic name: L-glutamate:coenzyme gamma-F420-2 (ADP-forming)
Also called: MJ1001; CofF protein; gamma-F420-2:alpha-L-glutamate ligase

[Reaction]
  ATP + coenzyme gamma-F420-2 + L-glutamate = ADP + phosphate + coenzyme alpha-F420-3

[Reactions in KEGG]
  ATP + Coenzyme F420 + L-Glutamate <=> ADP + Coenzyme F420-3 + Orthophosphate (R09401)

[Substrates]
  ATP; coenzyme gamma-F420-2; L-glutamate

[Products]
  ADP; phosphate; coenzyme alpha-F420-3

[Pathways]
  Methane metabolism (map00680)
  Metabolic pathways (map01100)
  Microbial metabolism in diverse environments (map01120)

[Comment]
  The enzyme caps the gamma-glutamyl tail of the hydride carrier coenzyme F420 [1].

[Orthologs]
  gamma-F420-2:alpha-L-glutamate ligase (cofF, K14940)

[History]
  EC 6.3.2.32 created 2010

[References]
  Li H et al. Glutathione synthetase homologs encode alpha-L-glutamate ligases for methanogenic coenzyme F420 and tetrahydrosarcinapterin biosyntheses. Proc Natl Acad Sci U S A 100:9785-90 (2003) PMID:12909715
